A drug

## Properties
* Formula: C6414H9880N1692O2022S40
* Exact mass: 144239.1127
* Mol weight: 144327.87
* Type: Peptide Monoclonal antibody
* Sequence: (Heavy chain) QVQLQQWGAG LLKPSETLSL TCAVYGGSFS GYNWHWIRQP PGKGLEWIGE ITHSGSTNYN PSLKSRVTIS VDTSKNQFSL KLSSVTAADT AVYYCVREIA VAGTGYYGMD VWGQGTTVTV SSASTKGPSV FPLAPCSRST SESTAALGCL VKDYFPEPVT VSWNSGALTS GVHTFPAVLQ SSGLYSLSSV VTVPSSSLGT KTYTCNVDHK PSNTKVDKRV ESKYGPPCPP CPAPEFEGGP SVFLFPPKPK DTLMISRTPE VTCVVVDVSQ EDPEVQFNWY VDGVEVHNAK TKPREEQFNS TYRVVSVLTV LHQDWLNGKE YKCKVSNKGL PSSIEKTISK AKGQPREPQV YTLPPSQEEM TKNQVSLTCL VKGFYPSDIA VEWESNGQPE NNYKTTPPVL DSDGSFFLYS RLTVDKSRWQ EGNVFSCSVM HEALHNHYTQ KSLSLSLG (Light chain) AIQLTQSPSS LSASVGDRVT ITCRASQGIN SAFAWYQQKP GKAPKLLIYD ASSLESGVPS RFSGSGSGTD FTLTISSLQP EDFATYYCQQ FNSYPLTFGG GTKVEIKRTV AAPSVFIFPP SDEQLKSGTA SVVCLLNNFY PREAKVQWKV DNALQSGNSQ ESVTEQDSKD STYSLSSTLT LSKADYEKHK VYACEVTHQG LSSPVTKSFN RGEC (Disulfide bridge: H22-H95, H136-L214, H149-H205, H228-H'228, H231-H'231, H263-H323, H369-H427, H'22-H'95, H'136-L'214, H'149-H'205, H'263-H'323, H'369-H'427, L23-L88, L134-194, L'23-L'88, L'134-L194)

## Efficacy
* Anti-inflammatory

## Targets
* TNFSF14

## Pathways of the targets
* Cytokine-cytokine receptor interaction (hsa04060)
* Viral protein interaction with cytokine and cytokine receptor (hsa04061)
* NF-kappa B signaling pathway (hsa04064)

Name of this drug: Quisovalimab (USAN/INN)
KEGG drug D12648

## Classification
* Target-based classification of drugs > Signaling molecules and receptors > Cytokines > Tumor necrosis factors > TNFSF14

## Comment
* Treatment of Crohn's disease, prevention of ARDS in patients with COVID-19

## Cross-references
* CAS: 2427667-03-4
* PubChem: 497621061
